6 reactions in ModelSEED biochemistry, ordered through shared intermediates.

1. H2O + Inositol 4-phosphate => Phosphate + L-Inositol
  1D-myo-Inositol 4-phosphate phosphohydrolase, rxn00882; EC 3.1.3.25; dG'0 -5.0 +/- 0.4 kcal/mol (eQuilibrator)
2. H2O + Inositol 1,4-bisphosphate => Phosphate + Inositol 4-phosphate
  D-myo-Inositol-1,4-bisphosphate 1-phosphohydrolase, rxn02434; EC 3.1.3.57; dG'0 -3.7 +/- 0.4 kcal/mol (eQuilibrator)
3. H2O + Ins(1,4,5)P3 <=> Phosphate + Inositol 1,4-bisphosphate
  D-myo-Inositol-1,4,5-trisphosphate 5-phosphohydrolase, rxn02435; EC 3.1.3.56, 3.1.3.56-; dG'0 -2.1 +/- 0.4 kcal/mol (eQuilibrator)
4. H2O + Inositol 1,3,4,5-tetrakisphosphate <=> Phosphate + Inositol 1,3,4-trisphosphate
  D-myo-Inositol 1,3,4,5-tetrakisphosphate 5-phosphohydrolase, rxn02458; EC 3.1.3.56; dG'0 -0.6 +/- 0.4 kcal/mol (eQuilibrator)
5. ATP + Ins(1,4,5)P3 <=> ADP + H+ + Inositol 1,3,4,5-tetrakisphosphate
  ATP:1D-myo-inositol-1,4,5-trisphosphate 3-phosphotransferase, rxn02460; EC 2.7.1.127; dG'0 -5.7 +/- 0.4 kcal/mol (eQuilibrator)
6. H2O + Inositol 1,3,4,5-tetrakisphosphate <=> Phosphate + Ins(1,4,5)P3
  D-myo-Inositol 1,3,4,5-tetrakisphosphate 3-phosphohydrolase, rxn02461; EC 3.1.3.62; dG'0 -0.6 +/- 0.4 kcal/mol (eQuilibrator)

These steps belong to the MetaCyc pathway superpathway of D-myo-inositol (1,4,5)-trisphosphate metabolism.
Classes: Cyclitol Biosynthesis; Sugar Alcohol Biosynthesis; Sugar Derivative Biosynthesis; Secondary Metabolite Biosynthesis
Contains: D-myo-inositol (1,3,4)-trisphosphate biosynthesis; D-myo-inositol (1,4,5)-trisphosphate degradation